Pathway figure: Neurophysiology of Brain Networks Underlies Symptoms of Parkinson’s Disease: A Basis for Diagnosis and Management
Paper: Neurophysiology of Brain Networks Underlies Symptoms of Parkinson’s Disease: A Basis for Diagnosis and Management. Martha Teresa Acosta-Mejia, et al. Diagnostics (Basel). 2023 Jul;13(14):2394. PMC10377975, F2

Caption: Basal ganglia–brain stem network in normal and parkinsonism conditions. (A) Top. Simplified schematic of the BG-brain stem network in normal conditions. A recent anatomical and functional description of the nigro-vagal pathway that influences the vagal output to the upper gastrointestinal tract is included. The DMNV and NAmb originate the vagal efferent that controls the GI. Both nuclei modulated vago-vagal reflexes that mediate both swallowing and gastric emptying. In addition to the PPN, the network modulates the medullar central pattern generator, which regulates the different swallowing phases. Bottom. Left. The drawing represents a typical trace of an electrogastrogram in normal conditions after meal ingestion. A regular amplitude and rhythmicity are observed. Right. The graph represents desynchronization (mu ERD) in the premotor area at the level of the beta band in normal swallowing. (B) Simplified schematic of the BG-brain stem network in parkinsonism conditions. Top. Degeneration of the SNc causes DA loss and induces altered modulation of the nigro-vagal pathway into its targets in the brain stem. Consequently, the vagal output to the upper gastrointestinal tract is changed and could be involved in the gastrointestinal symptoms of PD. Bottom. The drawing represents a trace of an electrogastrogram in parkinsonism after meal ingestion. Irregular rhythmicity and decreased amplitude are observed compared with normal conditions. The graft was elaborated based on the data reported in the main text and supported by the respective references.
